Curated chemical-gene interactions, Comparative Toxicogenomics Database
Organism: Homo sapiens

The compound results in decreased expression of protein:
- CCNA2, CCNE1, CDK2, CDK4, CDK6 (PMID 15202011)
- CCND1, CCND3, RB1 (PMID 12969788)

The compound results in increased cleavage of protein:
- CASP3, CASP9 (PMID 18565645)
- DFFA (PMID 20396553)
- PARP1 (PMID 16077913)

The compound results in increased localization of protein:
- AIFM1 (PMID 16077913)
- NR4A1 (PMID 15033715)

The compound results in increased expression of protein:
- BAX (PMID 18565645)
- CDKN1A (PMID 12969788)

The compound results in decreased activity of protein:
- CCNE1, CDK2 (PMID 12969788)

The compound results in increased activity of protein:
- CASP3 (PMID 16077913)

The compound results in increased expression of mRNA:
- CDKN1A (PMID 12969788)

The compound affects the localization of protein:
- DIABLO (PMID 20396553)

The compound results in increased degradation of protein:
- PARP1 (PMID 12969788)

The compound results in decreased phosphorylation of protein:
- RB1 (PMID 12969788)

Interactions in context:
- the compound promotes the reaction [CDKN1A protein binds to CDK2 protein] (PMID 12969788)
- the compound promotes the reaction [CDKN1A protein binds to PCNA protein] (PMID 12969788)
- the compound promotes the reaction [RB1 protein binds to E2F1 protein] (PMID 15202011)

Effects on cell and tissue processes:
- the compound results in increased apoptotic DNA fragmentation, in Stomach, Cell Line, Tumor (PMID 15033715, 20396553)
- the compound results in increased apoptotic DNA fragmentation, in Hepatocytes, Cell Line, Tumor (PMID 18565645)
- CASP9 protein affects the reaction [the compound results in increased apoptotic process], in Hepatocytes, Cell Line, Tumor (PMID 18565645)
- the compound results in increased apoptotic process, in Stomach, Cell Line, Tumor (PMID 15033715, 20396553)
- the compound results in increased apoptotic process, in Neuroglia, Cell Line, Tumor (PMID 16077913)
- the compound results in increased apoptotic process, in Hepatocytes, Cell Line, Tumor (PMID 18565645)
- the compound results in decreased cell population proliferation (PMID 16077913)
- the compound results in decreased regulation of mitochondrial membrane potential, in Neuroglia, Cell Line, Tumor (PMID 16077913)
- the compound results in decreased regulation of mitochondrial membrane potential, in Hepatocytes, Cell Line, Tumor (PMID 18565645)

Compound: HS 1200 (MeSH C479128)
